Possible Homo sapiens genes, matched automatically to the figure's text: PGM1, HK1, ADPGK, GCK, GALM, GPI, PFKL, FBP1, ALDOA, TPI1, GAPDH, BPGM, PGK1, PGAM4, MINPP1, ENO1, PCK1, PKLR, PDHA1, DLAT, ACSS2, DLD, ADH1A, AKR1A1

Caption: Expression of orthologs annotated for the Kyoto Encyclopedia of Genes and Genomes (KEGG) glycolysis and gluconeogenesis (ko00010) pathway present in pleural ventral caudal sensory neuron (PVC) expression clusters with decreasing trend (P4 and P5). Each node of the pathway diagram represents an ortholog assigned to an Aplysia californica transcript. Nodes are divided into seven colored sections, from left to right, ages 6 to 12 months. Node sections are colored according to their mean centered and variance scaled expression, together representing the expression trends of each node across the aging process. Nodes that are not colored were absent from the gene sets of expression clusters P4 and P5. Pathway enrichment demonstrates broad downregulation in glucose metabolism with age including pathways involved in synthesis of acetyl-CoA from pyruvate, which feeds into the TCA cycle.
Paper: Changes in Metabolism and Proteostasis Drive Aging Phenotype in Aplysia californica Sensory Neurons. Nicholas S. Kron, et al. Front Aging Neurosci. 2020;12:573764. PMC7522570, FIGURE 8
Pathway figure: Expression of orthologs annotated for the Kyoto Encyclopedia of Genes and Genomes (KEGG) glycolysis and gluconeogenesis (ko00010) pathway present in pleural ventral caudal sensory neuron (PVC) expression clusters with decreasing trend (P4 and P5)
